Reaction: H2O + N-Acetyl-Lys-p-nitrophenylalanyl-amide <-> N-Acetyl-L-lysine + p-Nitrophenylalanylamide (SABIO-RK)

Penicillium janthinellum: penicillopepsin (EC 3.4.23.20), pepA (P78735). Source: Penicillopepsin-JT2, a recombinant enzyme from Penicillium janthinellum and the contribution of a hydrogen bond in subsite S3 to k(cat) (PMID 10850809).
  - H2O + N-Acetyl-Lys-p-nitrophenylalanyl-amide => p-Nitrophenylalanylamide + N-Acetyl-L-lysine; rate law Michaelis-Menten; recombinant; pH 5, 24.95 °C; kcat 0.002 s^-1, Km(N-Acetyl-Lys-p-nitrophenylalanyl-amide) 0.0004 M, concentration(unknown compound) 0.0005 to 0.3 mg/ml
  - H2O + N-Acetyl-Lys-p-nitrophenylalanyl-amide => p-Nitrophenylalanylamide + N-Acetyl-L-lysine
  - H2O + N-Acetyl-Lys-p-nitrophenylalanyl-amide => N-Acetyl-L-lysine + p-Nitrophenylalanylamide